L-arginine aminodihydrolase (L-ornithine-forming)
KEGG reaction R13308

## Equation
L-Arginine + 2 H2O <=> L-Ornithine + CO2 + 2 Ammonia

## Compounds
* H2O (C00001, H2O)
* CO2 (C00011, CO2)
* Ammonia (C00014, NH3)
* L-Arginine (C00062, C6H14N4O2)
* L-Ornithine (C00077, C5H12N2O2)

## Substrate-product pairs
* L-Arginine / L-Ornithine (RC00024)

## Pathways
* Arginine biosynthesis (map00220)
* Arginine and proline metabolism (map00330)
* Metabolic pathways (map01100)
* Biosynthesis of secondary metabolites (map01110)

## Modules
* Polyamine biosynthesis, arginine => ornithine => putrescine (M00134)
* Ornithine-ammonia cycle (M00978)

## Enzymes
* arginine dihydrolase (EC 3.5.3.27)

## Orthologs
* arginine dihydrolase (argZ, K27545)
* arginine dihydrolase / ornithine cyclodeaminase (argZ, K27542)
